Target: RBM24
Organism: Homo sapiens
Identifier: Q9BX46
Protein name: RNA-binding protein 24

Regulation collected from pathway and interaction resources:
- STK38 (Serine/threonine-protein kinase 38) activates RBM24 [SIGNOR; PMID 28322254]
- AR (Androgen receptor) regulates transcription of RBM24 [HTRIdb; PMID 20610535]
- GLI1 (Transcription activator GLI1) induces transcription of RBM24 [TFactS; PMID 19095649]
- Binding partners, no direction known: RBPMS [HuRI, SPIKE; PMID 16713569]

Intercellular roles and location: intracellular